# hsa-miR-7973

Organism: Homo sapiens
Source: miRTarBase
Content: experimentally tested microRNA to target interactions; genes are those of the organism named

Repressed targets with strong evidence (3):
- ADAM19 (ADAM metallopeptidase domain 19): Luciferase reporter assay, Microarray, qRT-PCR; PMID 32042028
- FMNL3 (formin like 3): Luciferase reporter assay, Microarray, qRT-PCR; PMID 32042028
- PXDN (peroxidasin): Luciferase reporter assay, Microarray, qRT-PCR; PMID 32042028

Weak evidence from HITS-CLIP, PMID 19536157 (6):
- CBL (Cbl proto-oncogene)
- LAIR1 (leukocyte associated immunoglobulin like receptor 1)
- MACROD2 (mono-ADP ribosylhydrolase 2)
- MAPK1 (mitogen-activated protein kinase 1)
- SLC4A1AP (solute carrier family 4 member 1 adaptor protein)
- ZNF598 (zinc finger protein 598, E3 ubiquitin ligase)

Weak evidence from HITS-CLIP, PMID 23313552 (2):
- NAIF1 (nuclear apoptosis inducing factor 1)
- ZBTB25 (zinc finger and BTB domain containing 25)

Weak evidence from HITS-CLIP, PMID 23824327 (8):
CCNG1, CHCHD5, IKBKE-AS1, IL2RA, NUDT3, SREK1, ZDHHC5, ZNF562

Weak evidence from HITS-CLIP, PMID 27418678 (1):
CHRDL1

Weak evidence from PAR-CLIP, PMID 20371350 (2):
ARPP19, ATG2A

Weak evidence from PAR-CLIP, PMID 21572407 (2):
SESN2, RHOC

Weak evidence from PAR-CLIP, PMID 22012620 (4):
CNKSR2, ZNF93, EXOC8, PHOX2A

Weak evidence from PAR-CLIP, PMID 22291592 (1):
FBXO41

Weak evidence from PAR-CLIP, PMID 23446348 (1):
MARCHF9

Weak evidence from PAR-CLIP, PMID 23592263 (8):
- GPHA2 (glycoprotein hormone subunit alpha 2)
- IPPK (inositol-pentakisphosphate 2-kinase)
- MRPL52 (mitochondrial ribosomal protein L52)
- MTMR4 (myotubularin related protein 4)
- POLR2D (RNA polymerase II subunit D)
- TMEM184C (transmembrane protein 184C)
- TTC14 (tetratricopeptide repeat domain 14)
- ZFYVE26 (zinc finger FYVE-type containing 26)

Weak evidence from PAR-CLIP, PMID 24398324 (1):
NCOA3

Weak evidence from PAR-CLIP, PMID 26701625 (4):
- CBX5 (chromobox 5)
- KDM6B (lysine demethylase 6B)
- NPLOC4 (NPL4 homolog, ubiquitin recognition factor)
- PPP2R1A (protein phosphatase 2 scaffold subunit Aalpha)

Weak evidence from PAR-CLIP, PMID 27292025 (4):
- SH3TC2 (SH3 domain and tetratricopeptide repeats 2)
- ERGIC1 (endoplasmic reticulum-golgi intermediate compartment 1)
- SZT2 (SZT2 subunit of KICSTOR complex)
- TOR1B (torsin family 1 member B)
